Organism: Homo sapiens
Source: UniProt family, family

Members (5):
- EXT1, EXT2, EXTL1, EXTL2, EXTL3

Category: Glycosyltransferase 47